# alcohol dehydrogenase

Organism: Saccharomyces cerevisiae S288C

## Subunits
alcohol dehydrogenase subunit I (ADH7, UniProt P25377), EC 1.1.1.2. NADP-dependent alcohol dehydrogenase with a broad substrate specificity.
alcohol dehydrogenase subunit 2 (ADH6, UniProt Q04894), EC 1.1.1.2. NADP-dependent alcohol dehydrogenase with a broad substrate specificity.

## Reactions catalysed
Acetaldehyde + Hydrogen Ion + NADH <=> Ethanol + NAD